Compound: (5-Formylfuran-3-yl)methyl phosphate
KEGG compound C20954
Also called: 2-Furaldehyde phosphate; 4-HFC-P; 4-(Hydroxymethyl)-2-furancarboxaldehyde phosphate

[Properties]
* Formula: C6H7O6P
* Exact mass: 205.9980
* Mol weight: 206.09

[Reactions]
* (5-Formylfuran-3-yl)methyl phosphate + Orthophosphate + 2 H2O <=> 2 D-Glyceraldehyde 3-phosphate (R10935, EC 4.2.3.153)
* (5-Formylfuran-3-yl)methyl phosphate + L-Alanine <=> [5-(Aminomethyl)furan-3-yl]methyl phosphate + Pyruvate (R11038, EC 2.6.1.108)

[Pathways]
* Methane metabolism (map00680)
* Metabolic pathways (map01100)
* Biosynthesis of cofactors (map01240)

[Modules]
* Methanofuran biosynthesis (M00935)

[Cross-references]
* PubChem: 254741415
